Organism: Arabidopsis thaliana
Source: AraCyc PMN 17

Reactions in order:
1. methylglyoxal + glutathione => (R)-S-lactoylglutathione (EC 4.4.1.5)
   enzyme: lactoylglutathione lyase, encoded by AT1G67280, AT3G02720, AT1G08110, AT2G28420, AT1G11840, AT2G32090
2. (R)-S-lactoylglutathione + H2O => H+ + glutathione + (R)-lactate (EC 3.1.2.6)
   enzyme: hydroxyacylglutathione hydrolase, encoded by GLX2-2 (AT3G10850); evidence: PMID 9065762, 9349270. Note: The protein was recombinantly over-expressed in E. coli, purified and assayed [PMID 9065762, 9349270]. The recombinant protein was shown to possess hydroxyacylglutathione hydrolase activity using both (R)-S-lactoylglutathione and S-D-mandeloylglutathione as substrates [PMID 9065762].
   enzyme: hydroxyacylglutathione hydrolase, encoded by GLX2-1 (AT2G43430); evidence: PMID 9349270. Note: The protein was recombinantly over-expressed in E. coli, purified and assayed [PMID 9349270]. The recombinant protein was shown to possess hydroxyacylglutathione hydrolase activity using (R)-S-lactoylglutathione as substrates [PMID 9349270].
   enzyme: hydroxyacylglutathione hydrolase, encoded by GLX2-5 (AT2G31350); evidence: PMID 16227621. Note: The protein was recombinantly over-expressed in E. coli, purified and assayed. The recombinant protein was shown to possess hydroxyacylglutathione hydrolase activity using seven related thioesters of glutathione including (R)-S-lactoylglutathione as substrates [PMID 16227621]. Although the crystalized protein was shown to form a homodimer, the soluble protein appears to be monomeric [PMID 16227621].
3. (R)-lactate + 2 oxidized c-type cytochrome <=> pyruvate + 2 reduced c-type cytochrome + 2 H+ (EC 1.1.2.4)
   enzyme: D-lactate dehydrogenase [cytochrome], mitochondrial, encoded by GDH (AT5G06580); located in plastid

Genes (10): AT1G67280, DJ1D, AT1G08110, GLYI8, GLX1, AT2G32090, GLY2, GLX2-1, GLX2-5, AT5G06580

The pathway described above is: methylglyoxal degradation VIII

Identifier: PWY-5386-1
Pathway class: Aldehyde Degradation; Methylglyoxal Detoxification
References: PMID 10597025, 8824231, 9261170

Summary:
General Background Methylglyoxal is produced in small amounts during glycolysis (via glycerone phosphate), fatty acid metabolism (via acetone), and protein metabolism (via aminoacetone). Methylglyoxal is highly toxic, most likely as a result of its interaction with protein side chains (see [PMID 10597025] for a review). There are several pathways for the detoxification of methylglyoxal, based on different enzymes that are able to convert methylglyoxal to less toxic compounds. These enzymes include glyoxalase enzymes, methylglyoxal reductases, aldose reductases, aldehyde reductases and methylglyoxal dehydrogenases. About This Pathway This pathway for methylglyoxal degradation has been characterized from the yeast Saccharomyces cerevisiae. This pathway is based on a glyoxalase system in which methylglyoxal is first condensed with glutathione to give (R)-S-lactoylglutathione by the action of glyoxalase I (YML004C) [PMID 8824231], followed by hydrolysis of the glutathione thiolester to (R)-lactate and glutathione by glyoxalase II (YDR272W and YOR040W) [PMID 9261170]. The YDR272W gene is expressed when the yeast cells are grown on either glucose or glycerol and the active Glo2p protein is localized in the cytoplasm. The YOR040W gene is only active during growth on glycerol and the active Glo4p is localized in the mitochondrial matrix [PMID 9261170]. Deletion of either YML004C or YDR272W and YOR040W results in increased sensitivity to exogenous methylglyoxal [PMID 8824231][PMID 9261170].
